CYP26A1, cytochrome P450, family 26, subfamily A, polypeptide 1 (Macaca mulatta)

Lipid-related gene in the LIPID MAPS Proteome Database (LMP013971). Gene ID 699519. UniProt F7FWJ2, F7FWJ6.

Alternate names: cytochrome P450 26A1;
Map Location: chromosome:9
Similarity: Belongs to the cytochrome P450 family.
KEGG pathways: Metabolic pathways; Retinol metabolism
GO function: heme binding (IEA); iron ion binding (IEA); monooxygenase activity (IEA); oxidoreductase activity, acting on paired donors, with incorporation or reduction of molecular oxygen (IEA)
Domains: Cytochrome P450; Cytochrome P450, E-class, group I; Cytochrome P450, conserved site